# LTBP4
Organism: Homo sapiens
Protein name: Latent-transforming growth factor beta-binding protein 4

Ligands in cell-cell communication lists:
1. TGFB1 (Transforming growth factor beta-1 proprotein): listed by Qiao 2014
2. TTR (Transthyretin): listed by Qiao 2014